Caption: The chemical synthesis of the putative L. pneumophila small molecule compounds (A) LAI-1 and (B) amino-LAI-1 is shown.
Paper: Inter-kingdom Signaling by the Legionella Quorum Sensing Molecule LAI-1 Modulates Cell Migration through an IQGAP1-Cdc42-ARHGEF9-Dependent Pathway. Sylvia Simon, et al. PLoS Pathog. 2015 Dec;11(12):e1005307. PMC4669118, F10
Pathway figure: Inter-kingdom Signaling by the Legionella Quorum Sensing Molecule LAI-1 Modulates Cell Migration through an IQGAP1-Cdc42-ARHGEF9-Dependent Pathway
